Organism: Bacillus subtilis 168
Source: SubtiWiki

Genes in order:
1. ywzB (BSU_36780): unknown
2. spoIIT (BSU_36770): co-activator (with SpoIIR) for triggering SpoIIGA-dependent processing of SigE
3. murAA (BSU_36760): UDP-N-acetylglucosamine 1-carboxyvinyltransferase

Sigma factor: sigA, sigF

Operon: ywzB to murAA operon
